# Technetium Tc 99m nofetumomab merpentan (USP/INN)
KEGG drug D09011

Properties:
  Type: Antibody-drug conjugate

Efficacy:
  Diagnostic, Radioactive agent

Cross-references:
  CAS: 165942-79-0
  PubChem: 96025694
